FAM53B (family with sequence similarity 53, member B)
Signalling relations curated in SPIKE. Organism: Homo sapiens.

- Interacts with: SFN [PMID 15778465]